RHEA:79315: (20S)-ginsenoside Rc + H2O = L-arabinofuranose + (20S)-ginsenoside Rd

Left side:
- (20S)-ginsenoside Rc [ginsenoside Rc]: CHEBI:77154; formula C53H90O22, charge 0; SMILES CC(C)=CCC[C@](C)(O[C@@H]1O[C@H](CO[C@@H]2O[C@@H](CO)[C@H](O)[C@H]2O)[C@@H](O)[C@H](O)[C@H]1O)[C@H]1CC[C@]2(C)[C@@H]1[C@H](O)C[C@@H]1[C@@]3(C)CC[C@H](O[C@@H]4O[C@H](CO)[C@@H](O)[C@H](O)[C@H]4O[C@@H]4O[C@H](CO)[C@@H](O)[C@H](O)[C@H]4O)C(C)(C)[C@@H]3CC[C@]12C
- H2O [water]: CHEBI:15377; formula H2O, charge 0; SMILES O
Right side:
- L-arabinofuranose: CHEBI:6178; formula C5H10O5, charge 0; SMILES OC[C@@H]1OC(O)[C@H](O)[C@H]1O
- (20S)-ginsenoside Rd [ginsenoside Rd]: CHEBI:67988; formula C48H82O18, charge 0; SMILES CC(C)=CCC[C@](C)(O[C@@H]1O[C@H](CO)[C@@H](O)[C@H](O)[C@H]1O)[C@H]1CC[C@]2(C)[C@@H]1[C@H](O)C[C@@H]1[C@@]3(C)CC[C@H](O[C@@H]4O[C@H](CO)[C@@H](O)[C@H](O)[C@H]4O[C@@H]4O[C@H](CO)[C@@H](O)[C@H](O)[C@H]4O)C(C)(C)[C@@H]3CC[C@]12C
Reaction SMILES (left to right): [H][C@]12C[C@@H](O)[C@]3([H])[C@@]([H])([C@](C)(CCC=C(C)C)O[C@@H]4O[C@H](CO[C@@H]5O[C@@H](CO)[C@H](O)[C@H]5O)[C@@H](O)[C@H](O)[C@H]4O)CC[C@@]3(C)[C@]1(C)CC[C@@]1([H])C(C)(C)[C@@H](O[C@@H]3O[C@H](CO)[C@@H](O)[C@H](O)[C@H]3O[C@@H]3O[C@H](CO)[C@@H](O)[C@H](O)[C@H]3O)CC[C@]21C.[H]O[H]>>OC[C@@H]1OC(O)[C@H](O)[C@H]1O.[H][C@]12C[C@@H](O)[C@]3([H])[C@@]([H])([C@](C)(CCC=C(C)C)O[C@@H]4O[C@H](CO)[C@@H](O)[C@H](O)[C@H]4O)CC[C@@]3(C)[C@]1(C)CC[C@@]1([H])C(C)(C)[C@@H](O[C@@H]3O[C@H](CO)[C@@H](O)[C@H](O)[C@H]3O[C@@H]3O[C@H](CO)[C@@H](O)[C@H](O)[C@H]3O)CC[C@]21C
Status: approved, chemically balanced.
Cross-references: MetaCyc RXN-14597

Enzymes curated in Swiss-Prot (2 proteins, 2 organisms):
- Bacillus subtilis (strain 168): abfA, Intracellular exo-alpha-(1->5)-L-arabinofuranosidase 1 (P94531; physiological direction left-to-right; experimental; PMID:38502253)
- Bifidobacterium longum: afuB, Exo-alpha-(1->6)-L-arabinofuranosidase (E7CY70; physiological direction left-to-right; experimental; PMID:21851513)

Literature: PMID:38502253
